Pathway figure: Biosynthetic and signal transduction pathways of SA
Paper: Integrating Transcriptomics and Metabolomics to Comprehensively Analyze Phytohormone Regulatory Mechanisms in Rhododendron chrysanthum Pall. Under UV-B Radiation. Wang Yu, et al. Int J Mol Sci. 2025 Feb;26(4). PMC11855671, F6
Text mining of the figure suggests these Homo sapiens genes: NPR1, NPR3, HPD

Caption: Biosynthetic and signal transduction pathways of SA. TAT, tyrosine aminotransferase; HPD, 4-hydroxyphenylpyruvate dioxygenase; NPR1, nonexpressor of pathogenesis-related genes 1. The heat map shows the expression profile of DEGs. Green represents down-regulation and red represents up-regulation. This point indicates the change in compound content in R. chrysanthum under UV-B radiation, with red dots being up-regulated and green dots being down-regulated
